Protein Glycosylation

ModelSEED biochemistry holds 182 reactions in this class.

Broader classes: Protein Modification; Glycan Biosynthesis; Macromolecule Modification; Glycan Pathways; Carbohydrate Biosynthesis

Pathways whose reactions all fall in this class (22):
- α-dystroglycan glycosylation (8 reactions)
- ABH and Lewis epitopes biosynthesis from type 1 precursor disaccharide (11 reactions)
- ABH and Lewis epitopes biosynthesis from type 2 precursor disaccharide (14 reactions)
- biosynthesis of Lewis epitopes (H. pylori) (13 reactions)
- complex N-linked glycan biosynthesis (plants) (15 reactions)
- complex N-linked glycan biosynthesis (vertebrates) (17 reactions)
- glycosaminoglycan-protein linkage region biosynthesis (8 reactions)
- i antigen and I antigen biosynthesis (8 reactions)
- mucin core 1 and core 2 O-glycosylation (10 reactions)
- mucin core 3 and core 4 O-glycosylation (4 reactions)
- protein N-glycosylation (bacterial) (11 reactions)
- protein N-glycosylation (Haloferax volcanii) (11 reactions)
- protein N-glycosylation (Methanococcus voltae) (5 reactions)
- protein N-glycosylation initial phase (eukaryotic) (22 reactions)
- protein N-glycosylation processing phase (plants and animals) (22 reactions)
- protein N-glycosylation processing phase (yeast) (5 reactions)
- protein O-[N-acetyl]-glucosylation (2 reactions)
- protein O-glycosylation (Neisseria) (10 reactions)
- protein O-mannosylation I (yeast) (8 reactions)
- protein O-mannosylation II (mammals, core M1 and core M2) (6 reactions)
- protein O-mannosylation III (mammals, core M3) (6 reactions)
- terminal O-glycans residues modification (via type 2 precursor disaccharide) (13 reactions)